histidine kinase
EC 2.7.13.3
Class: Transferases > Transferring phosphorus-containing groups > Protein-histidine kinases
Systematic name: ATP:protein-L-histidine N-phosphotransferase
Also called: EnvZ; histidine kinase (ambiguous); histidine protein kinase (ambiguous); protein histidine kinase (ambiguous); protein kinase (histidine) (ambiguous); HK1; HP165; Sln1p

[Reaction]
ATP + protein L-histidine = ADP + protein N-phospho-L-histidine

[Substrates]
ATP; protein L-histidine

[Products]
ADP; protein N-phospho-L-histidine

[Comment]
This entry has been included to accommodate those protein-histidine kinases for which the phosphorylation site has not been established (i.e. either the pros- or tele-nitrogen of histidine). A number of histones can act as acceptor.

[Orthologs]
two-component system, chemotaxis family, sensor kinase CheA (cheA, K03407): E. coli cheA
two-component system, OmpR family, sensor histidine kinase PrrB (prrB, K07655)
two-component system, sensor histidine kinase FlrB (flrB, fleS, K10942)
two-component system, NarL family, sensor histidine kinase UhpB (uhpB, K07675): E. coli uhpB
two-component system, OmpR family, aerobic respiration control sensor histidine kinase ArcB (arcB, K07648): E. coli arcB
two-component system, CitB family, sensor histidine kinase DctS (dctS, K11691)
two-component system, sporulation sensor kinase B (kinB, K07697)
two-component system, sensor histidine kinase and response regulator FitF (fitF, K19616)
two-component system, OmpR family, sensor histidine kinase PfeS (pfeS, pirS, K19609)
osomolarity two-component system, sensor histidine kinase TcsA (TCSA, K19692)
two-component system, NtrC family, phosphoglycerate transport system sensor histidine kinase PgtB (pgtB, K08475)
two-component system, glycerol uptake and utilization sensor kinase (hk1, K02489)
two-component system, CitB family, sensor histidine kinase MalK (yufL, malK, K11614)
two-component system, OmpR family, clock-associated histidine kinase SasA (sasA, K08479)
two-component system, OmpR family, sensor histidine kinase MprB (mprB, K07653)
two-component system, sensor histidine kinase GlnK (glnK, K07717)
two-component system, LytTR family, sensor histidine kinase NatK (natK, K11640)
two-component system, sensor histidine kinase and response regulator (cikA, K11356)
two-component system, sensor histidine kinase (K20974)
two-component system, LytTR family, low-concentration pyruvate sensor kinase (btsS, K27882): E. coli btsS
two-component system, sensor histidine kinase AauS (aauS, K17060)
osomolarity two-component system, sensor histidine kinase NIK1 (NIK1, TCSC, K19691)
two-component system, OmpR family, sensor histidine kinase CreC (creC, K07641): E. coli creC
two-component system, NtrC family, sensor histidine kinase AtoS (atoS, K07710): E. coli atoS
two-component system, NarL family, sensor histidine kinase DesK (desK, K07778)
two-component system, sensor histidine kinase (K20975)
two-component system, NarL family, nitrate/nitrite sensor histidine kinase NarQ (narQ, K07674): E. coli narQ
two-component system, CAI-1 autoinducer sensor kinase/phosphatase CqsS (cqsS, K10916)
two-component system, LytTR family, sensor kinase (K02478)
two-component system, OmpR family, sensor histidine kinase VanS (vanSC, vanSE, K18350)
two-component system, NarL family, sensor histidine kinase PprA (pprA, K27076)
two-component system, OmpR family, sensor histidine kinase TctE (tctE, K07649)
two-component system, OmpR family, lantibiotic biosynthesis sensor histidine kinase NisK/SpaK (nisK, spaK, K20487)
two-component system, OmpR family, sensor histidine kinase ArlS (arlS, K18940)
two-component system, LuxR family, sensor histidine kinase TtrS (ttrS, K13040)
two-component system, OmpR family, sensor histidine kinase BasS (basS, K07643): E. coli basS
two-component system, LytTR family, sensor histidine kinase ComD (comD, K12294)
two-component system, NtrC family, nitrogen regulation sensor histidine kinase GlnL (glnL, ntrB, K07708): E. coli glnL
osomolarity two-component system, sensor histidine kinase CHK1 (CHK1, K19690)
two-component system, OmpR family, sensor histidine kinase VanS (vanSAc, K18351)
two-component system, sporulation sensor kinase E (kinE, K13533)
two-component system, OmpR family, phosphate regulon sensor histidine kinase PhoR (phoR, K07636): E. coli phoR
two-component system, NarL family, sensor kinase (K02480)
two-component system, OmpR family, sensor histidine kinase TrcS (trcS, K07656)
two-component system, sensor histidine kinase HptS (hptS, K25212)
two-component system, LuxR family, sensor kinase FixL (fixL, K14986)
two-component system, OmpR family, bacitracin resistance sensor histidine kinase BceS (bceS, K11629)
two-component system, OmpR family, sensor histidine kinase PhoQ (phoQ, K07637): E. coli phoQ
two-component system, OmpR family, manganese sensing sensor histidine kinase (manS, K11520)
two-component system, sensor histidine kinase PhcS (phcS, K19621)
two-component system, NarL family, vancomycin resistance sensor histidine kinase VraS (vraS, K07681)
two-component system, OmpR family, sensor histidine kinase ResE (resE, K07651)
two-component system, OmpR family, sensor histidine kinase KdpD (kdpD, K07646): E. coli kdpD
two-component system, OmpR family, sensor histidine kinase TorS (torS, K07647): E. coli torS
two-component system, NarL family, sensor histidine kinase ComP (comP, K07680)
two-component system, OmpR family, sensor histidine kinase QarB (qarB, K29137)
two-component system, NtrC family, sensor histidine kinase HupT/HoxJ (hupT, hoxJ, K19661)
two-component system, OmpR family, sensor histidine kinase CssS (cssS, K07650)
two-component system, LytTR family, sensor histidine kinase AgrC2 (agrC2, K20339)
two-component system, OmpR family, sensor histidine kinase CiaH (ciaH, K14982)
two-component system, NarL family, sensor histidine kinase BarA (barA, gacS, K07678): E. coli barA
two-component system, autoinducer 2 sensor kinase/phosphatase LuxQ (luxQ, K10909)
two-component system, NarL family, sensor histidine kinase LiaS (liaS, K11617)
two-component system, NtrC family, sensor histidine kinase GlrK (glrK, qseE, K07711): E. coli glrK
two-component system, NarL family, sensor histidine kinase FusK (fusK, K20263)
two-component system, OmpR family, sensor kinase (K02484): E. coli hprS
two-component system, OmpR family, sensor histidine kinase ChvG (chvG, K14980)
two-component system, OmpR family, sensor histidine kinase YxdK (yxdK, K11633)
histidine kinase (K10819)
two-component system, OmpR family, sensor histidine kinase BraS/BceS (braS, bceS, K19081)
two-component system, LytTR family, sensor histidine kinase LytS (lytS, K07704)
two-component system, NarL family, sensor histidine kinase EvgS (evgS, bvgS, K07679): E. coli evgS
two-component system, OmpR family, sensor kinase Ihk (ihk, K18986)
two-component system, sensor histidine kinase PdtaS (pdtaS, K00936)
osomolarity two-component system, sensor histidine kinase SLN1 (SLN1, K11231): budding yeast SLN1
two-component system, LuxR family, sensor histidine kinase DctS (dctS, K11711)
two-component system, NarL family, sensor histidine kinase NreB (nreB, K07683)
two-component system, sensor histidine kinase and response regulator (K11527)
two-component system, OmpR family, sensor histidine kinase QseC (qseC, K07645): E. coli qseC
two-component system, OmpR family, sensor histidine kinase CpxA (cpxA, K07640): E. coli cpxA
two-component system, OmpR family, sensor histidine kinase BaeS (baeS, smeS, K07642): E. coli baeS
two-component system, chemotaxis family, sensor kinase Cph1 (cph1, K11354)
two-component system, LytTR family, sensor histidine kinase AgrC (agrC, blpH, K07706)
two-component system, autoinducer 1 sensor kinase/phosphatase LuxN (luxN, K15850)
two-component system, LytTR family, high-concentration pyruvate sensor kinase (pyrS, K27884): E. coli pyrS
two-component system, NarL family, sensor histidine kinase DevS (devS, K07682)
two-component system, NarL family, sensor histidine kinase DegS (degS, K07777)
two-component system, OmpR family, sensor histidine kinase GraS (graS, K19077)
two-component system, cell cycle sensor histidine kinase DivJ (divJ, K11357)
two component system, OmpR family, neurotoxin gene cluster sensor histidine kinase (K29209)
two-component system, sensor histidine kinase RpfC (rpfC, K10715)
two-component system, OmpR family, sensor kinase ParS (parS, K18072)
two-component system, CitB family, sensor kinase (K02476)
two-component system, OmpR family, sensor histidine kinase VanS (vanSB, vanS, K18345)
two-component system, OmpR family, copper resistance sensor histidine kinase CrdS (crdS, K29156)
two-component system, OmpR family, sensor histidine kinase HprS (hprS, K29146): E. coli hprS
two-component system, NtrC family, sensor histidine kinase HydH (zraS, hydH, K07709): E. coli zraS
two-component system, NtrC family, sensor kinase (flgS, K02482)
two-component system, CitB family, cit operon sensor histidine kinase CitA (dpiB, citA, K07700): E. coli dpiB
two-component system, OmpR family, sensor histidine kinase NblS (nblS, dfr, K07769)
two-component system, LytTR family, sensor histidine kinase AlgZ (algZ, K08082)
two-component system, OmpR family, sensor histidine kinase AdeS (adeS, K18143)
two-component system, OmpR family, heme sensor histidine kinase HssS (hssS, K29154)
two-component system, NtrC family, C4-dicarboxylate transport sensor histidine kinase DctB (dctB, K10125)
two-component system, NarL family, sensor histidine kinase RcsD (rcsD, K07676): E. coli rcsD
two-component system, NarL family, nitrate/nitrite sensor histidine kinase NarX (narX, K07673): E. coli narX
two-component system, NtrC family, nitrogen regulation sensor histidine kinase NtrY (ntrY, K13598)
two-component system, sensor kinase (K02486)
two-component system, NarL family, capsular synthesis sensor histidine kinase RcsC (rcsC, K07677): E. coli rcsC
two-component system, OmpR family, sensor histidine kinase MtrB (mtrB, K07654)
arabidopsis histidine kinase 2/3/4 (cytokinin receptor) (AHK2_3_4, K14489): Arabidopsis HK3, WOL, HK2
two-component system, sporulation sensor kinase D (kinD, K13532)
two-component system, sensor histidine kinase YesM (yesM, K07718)
two-component system, CitB family, sensor histidine kinase CitS (citS, K11637)
two-component system, cell cycle sensor histidine kinase PleC (pleC, K07716)
two-component system, OmpR family, sensor histidine kinase RstB (rstB, K07639): E. coli rstB
two-component system, OmpR family, heavy metal sensor histidine kinase CusS (cusS, copS, K07644): E. coli cusS
two-component system, OmpR family, osmolarity sensor histidine kinase EnvZ (envZ, K07638): E. coli envZ
two-component system, OmpR family, sensor histidine kinase VicK (vicK, K07652)
two-component system, OmpR family, sensor histidine kinase SaeS (saeS, K10681)
two-component system, CitB family, sensor histidine kinase DcuS (dcuS, K07701): E. coli dcuS
two-component system, sensor histidine kinase SagS (sagS, K20973)
two-component system, sensor histidine kinase RegB (regB, regS, K15011)
two-component system, NtrC family, sensor histidine kinase PilS (pilS, pehS, K02668)
two-component system, NtrC family, sensor histidine kinase KinB (kinB, K11383)
two-component system, OmpR family, Ni(II)-sensor and/or redox sensor kinase NrsS (nrsS, rppB, K11328)
two-component system, NarL family, sensor histidine kinase YdfH (ydfH, K11623)
two-component system, NarL family, sensor histidine kinase DosT (dosT, K27105)
two-component system, sporulation sensor kinase C (kinC, K07698)
two-component system, cell cycle sensor histidine kinase and response regulator CckA (cckA, K13587)
two-component system, OmpR family, sensor histidine kinase SenX3 (senX3, K07768)
two-component system, sporulation sensor kinase A (kinA, K02491)

[History]
EC 2.7.13.3 created 2005

[References]
Kowluru A. Identification and characterization of a novel protein histidine kinase in the islet beta cell: evidence for its regulation by mastoparan, an activator of G-proteins and insulin secretion. Biochem Pharmacol 63:2091-100 (2002) PMID:12110368
Yoshimi A et al. Cloning and characterization of the histidine kinase gene Dic1 from Cochliobolus heterostrophus that confers dicarboximide resistance and osmotic adaptation. Mol Genet Genomics 271:228-36 (2004) PMID:14752661
Beier D and Frank R. Molecular characterization of two-component systems of Helicobacter pylori. J Bacteriol 182:2068-76 (2000) PMID:10735847
Pflock M et al. Genetic evidence for histidine kinase HP165 being an acid sensor of Helicobacter pylori. FEMS Microbiol Lett 234:51-61 (2004) PMID:15109719
Roberts DL et al. Identification of the site of phosphorylation on the osmosensor, EnvZ, of Escherichia coli. J Biol Chem 269:8728-33 (1994) PMID:8132603
